Published model iAN840m: Fructose and mannose metabolism
Organism: an organism that the file does not name
1 reaction and 1 gene.
The model file names no subsystems; reactions are grouped by the subsystem or pathway that their identifiers have in BiGG, VMH, KEGG or MetaCyc, so a group may be only a fragment of its pathway.

- H_H [extra_organism] + L Rhamnose [extra_organism] -> H_H [cytosol] + L Rhamnose [cytosol]. L rhamnose transport via proton symport, encoded by rhaT2.